OptFlux repository model iWV1314: Malate-Aspartate shuttle
Organism: an organism that the file does not name
2 reactions.

reaction | equation | compartment | EC | gene rule | PMID
r2178: Malate shuttle | (S)-malate_C4H6O5 [cytosol] + 2-oxoglutarate_C5H6O5 [mitochondria] ⇌ 2-oxoglutarate_C5H6O5 [cytosol] + (S)-malate_C4H6O5 [mitochondria] | several | - | - | -
r2177: Aspartate shuttle | L-aspartate_C4H7NO4 [mitochondria] + L-glutamate_C5H9NO4 [cytosol] ⇌ L-aspartate_C4H7NO4 [cytosol] + L-glutamate_C5H9NO4 [mitochondria] | several | - | - | -